KIAA0319L human & mouse (aka AU040320) - PMID:26814968 - KRC
GO-CAM causal activity model. Organism: Homo sapiens, Mus musculus.
Gene products: AU040320, KIAA0319L

Activities:
1. activity of AU040320 [mutant phenotype: PMID 26814968]
   is causally upstream of or within receptor-mediated endocytosis of virus by host cell [mutant phenotype: PMID 26814968]
Other statements:
- AU040320
- KIAA0319L (located in plasma membrane) [direct assay: PMID 26814968]
- KIAA0319L (located in trans-Golgi network membrane) [direct assay: PMID 26814968]
- molecular_function
- receptor-mediated endocytosis of virus by host cell